L-xylo-3-hexulose (cpd23711) in ModelSEED biochemistry

formula C6H12O6, charge 0, mass 180.0; SMILES O=C([C@H](O)CO)[C@H](O)[C@@H](O)CO; InChIKey DWJZKGYQNOQQEZ-VPENINKCSA-N

Synonyms: (2R,4R,5S)-1,2,4,5,6-pentahydroxyhexan-3-one; L-xylo-hex-3-ulose

MetaCyc CPD-13036; ChEBI 134214

Formed in:
- NAD + Dulcose <=> NADH + H+ + L-xylo-3-hexulose (rxn22377, EC 1.1.1.-)
Consumed in:
- L-xylo-3-hexulose + Donor-H2 <=> Sorbitol + Acceptor (rxn22378)
- L-xylo-3-hexulose + Donor-H2 <=> 2 H+ + L-Sorbose + Acceptor (rxn22380)
- NADPH + H+ + L-xylo-3-hexulose <=> NADP + Sorbitol (rxn44953)